5-aminopentanal = 1-piperideine + H2O
Rhea reaction RHEA:61628

Left side:
- 5-aminopentanal [5-ammoniopentanal]: CHEBI:144896; formula C5H12NO, charge 1; SMILES [NH3+]CCCCC=O
Right side:
- 1-piperideine [1-piperideinium]: CHEBI:144897; formula C5H10N, charge 1; SMILES C1=[NH+]CCCC1
- H2O [water]: CHEBI:15377; formula H2O, charge 0; SMILES O
Reaction SMILES (left to right): [H]C(=O)CCCC[NH3+]>>C1=[NH+]CCCC1.[H]O[H]
Status: approved, chemically balanced.
Cross-references: KEGG R06741
Comment: This reaction can occur spontaneously.

Literature: PMID:30498244
